A drug

## Properties
  Formula: C6386H9914N1704O2003S42
  Exact mass: 143865.4564
  Mol weight: 143954.07
  Type: Peptide Monoclonal antibody
  Sequence: (Heavy chain) EVQLVESGGG LVQPGGSLRL SCAASGFTFS DNWMNWVRQA PGKGLEWLAQ IRNKPYNYET YYSASVKGRF TISRDDSKNS VYLQMNSLKT EDTGVYYCTA QFAYWGQGTL VTVSSASTKG PSVFPLAPSS KSTSGGTAAL GCLVKDYFPE PVTVSWNSGA LTSGVHTFPA VLQSSGLYSL SSVVTVPSSS LGTQTYICNV NHKPSNTKVD KKVEPKSCDK THTCPPCPAP ELLGGPSVFL FPPKPKDTLM ISRTPEVTCV VVDVSHEDPE VKFNWYVDGV EVHNAKTKPR EEQYNSTYRV VSVLTVLHQD WLNGKEYKCK VSNKALPAPI EKTISKAKGQ PREPQVYTLP PSRDELTKNQ VSLTCLVKGF YPSDIAVEWE SNGQPENNYK TTPPVLDSDG SFFLYSKLTV DKSRWQQGNV FSCSVMHEAL HNHYTQKSLS LSPG (Light chain) DIQMTQSPSS LSASVGDRVT ITCRTSENIY GGLNWYQRKP GKSPKLLIYG ATNLASGVSS RFSGSGSGTD YTLTISSLQP EDVATYYCQN VLRSPFTFGS GTKLEIKRTV AAPSVFIFPP SDEQLKSGTA SVVCLLNNFY PREAKVQWKV DNALQSGNSQ ESVTEQDSKD STYSLSSTLT LSKADYEKHK VYACEVTHQG LSSPVTKSFN RGEC (Disulfide bridge: H22-H98, H142-H198, H218-L214, H224-H'224, H227-H'227, H259-H319, H365-H423, H'22-H'98, H'142-H'198, H'218-L'214, H'259-H'319, H'365-H'423, L23-L88, L134-L194, L'23-L'88, L'134-L'194)

## Efficacy
  Antineoplastic, Immune checkpoint inhibitor, Anti-CTLA4 antibody

## Targets
  CTLA4 (CD152)

## Pathways of the targets
  Cell adhesion molecule (CAM) interaction (hsa04514)
  T cell receptor signaling pathway (hsa04660)

## Class
  Antineoplastic
  DG02938  Immune checkpoint inhibitor

Name of this drug: Quavonlimab (USAN/INN)
KEGG drug D12233

## Classification
  Drug groups > Antineoplastic > DG02938  Immune checkpoint inhibitor
  Target-based classification of drugs > Cell surface molecules and ligands > Other cell surface molecules > Immune checkpoints > CTLA4 (CD152)

## Comment
  Treatment of advanced solid tumors

## Cross-references
  CAS: 2254059-25-9
  PubChem: 497620646
